# glycine betaine monooxygenase B
KEGG ortholog K21832
Symbol: gbcB, bmoB
EC: 1.14.13.251

Reactions catalysed
Betaine + NADH + H+ + Oxygen <=> N,N-Dimethylglycine + NAD+ + Formaldehyde + H2O (R13016)

Pathways
Glycine, serine and threonine metabolism (map00260)
Metabolic pathways (map01100)

Modules
Betaine degradation, bacteria, betaine => pyruvate (M00975)

Functional classification
Enzymes > 1. Oxidoreductases > 1.14  Acting on paired donors, with incorporation or reduction of molecular oxygen > 1.14.13  With NADH or NADPH as one donor, and incorporation of one atom of oxygen into the other donor > 1.14.13.251  glycine betaine monooxygenase

Genes in model organisms
Pseudomonas aeruginosa PAO1: gbcB

Cross-references
COG: COG1018 COG0633

References
Wargo MJ et al. Identification of two gene clusters and a transcriptional regulator required for Pseudomonas aeruginosa glycine betaine catabolism. J Bacteriol 190:2690-9 (2008) doi:10.1128/JB.01393-07
Shao YH et al. Glycine Betaine Monooxygenase, an Unusual Rieske-Type Oxygenase System, Catalyzes the Oxidative N-Demethylation of Glycine Betaine in Chromohalobacter salexigens DSM 3043. Appl Environ Microbiol 84:e00377-18 (2018) doi:10.1128/AEM.00377-18
